MNXR160368: Delta-6 desaturase (18:0/18:4(6Z,9Z,12Z,15Z))(PC sn-2)

Reaction: Phosphatidylcholine(18:0/18:3(9Z,12Z,15Z)) (MNXM1093753) + 2 NADH (MNXM10) + 2 Ferricytochrome b5 (MNXM726596) + O2 (MNXM735438) = Phosphatidylcholine(18:0/18:4(6Z,9Z,12Z,15Z)) (MNXM1093755) + 2 Ferrocytochrome b5 (MNXM726614) + 2 NAD(+) (MNXM8) + 2 H2O (WATER)
Not balanced or not checked.

The same reaction in each source database:
- BiGG PCD6DS_STC_STA_sn2_c (Delta-6 desaturase (18:0/18:4(6Z,9Z,12Z,15Z))(PC sn-2)): 2 H2O H2O + 2 Nicotinamide adenine dinucleotide + 2 Ferrocytochrome b5 + Phosphatidylcholine(18:0/18:4(6Z,9Z,12Z,15Z)) = 2 Nicotinamide adenine dinucleotide - reduced + O2 O2 + 2 Ferricytochrome b5 + Phosphatidylcholine(18:0/18:3(9Z,12Z,15Z))
